Pathway figure: SL biosynthesis and signaling pathway
Paper: Possible Roles of Strigolactones during Leaf Senescence. Yusuke Yamada, et al. Plants (Basel). 2015 Sep;4(3):664-677. PMC4844400, Figure 2
Candidate Homo sapiens genes, from OCR of the figure and alias matching: DAD1, CHRFAM7A, TPD52L1

Caption: SL biosynthesis and signaling pathway. The SL precursor carlactone is produced from β-carotene by three enzymes, β-carotene isomerase, CCD7, and CCD8. MAX1 is CYP711A, a member of the cytochrome P450 family, and acts as an oxidase for conversion of CL to SL. D14 (α/β-hydrolase) and F-box protein form an SCF-type ubiquitin ligase complex required for SL signaling. D53 is targeted for degradation by the SCF complex in SL signaling. Gene color coding: red, Arabidopsis; blue, rice; green, pea; orange, petunia.
